butane (cpd33030) in ModelSEED biochemistry

formula C4H10, charge 0, mass 58.123; SMILES CCCC; InChIKey IJDNQMDRQITEOD-UHFFFAOYSA-N

Synonyms: E 943a; E-943a; E943a; N-BUTANE; R-600; n-Butan; n-C4H10; n-butane

MetaCyc CPD-18985; ChEBI 37808

Consumed in:
- NADH + O2 + H+ + butane => H2O + NAD + n-Butanol (rxn41418, EC 1.14.13.230)
- NADH + O2 + H+ + butane => H2O + NAD + (2R)-2-butanol (rxn44372)
- O2 + ETR-Quinols + butane <=> H2O + ETR-Quinones + (2R)-2-butanol (rxn59487)